Reduced, Posterior swim bladder inflation leads to Increased Mortality
Key event relationship 2213, AOP-Wiki
Upstream event: Reduced, Posterior swim bladder inflation
Downstream event: Increased Mortality

Taxa (evidence): zebrafish (high), fathead minnow (moderate)
Life stages: Embryo (high), Larvae (high)
Sex: Unspecific (moderate)

Part of:
- Deiodinase 2 inhibition leading to increased mortality via reduced posterior swim bladder inflation (AOP 155)
- Deiodinase 1 inhibition leading to increased mortality via reduced posterior swim bladder inflation (AOP 157)

Description:
Because of its roles in energy sparing and swimming performance, it is expected that failure to inflate the swim bladder would create increased oxygen and energy demands leading to decreased growth, which in turn leads to decreased probability of survival.

Weight of evidence:
There is strong evidence for a link between reduced posterior chamber inflation and increased mortality across different fish species.

Biological plausibility:
The posterior chamber of the swim bladder has a function in regulating the buoyancy of fish (Roberston et al., 2007). Fish rely on the lipid and gas content in their body to regulate their position within the water column. Efficient regulation of buoyancy is energy sparing and allows for fish to expend less energy in maintaining and changing positions in the water column. Because of its roles in energy sparing and swimming performance, it is expected that failure to inflate the swim bladder would create increased oxygen and energy demands leading to decreased growth, which in turn leads to decreased probability of survival. In particular, these impacts would be expected in non-laboratory environments where fish must expend energy to capture food and avoid predators and where available food is limited. Additionally, fish without a functional swim bladder are severely disadvantaged in terms of foraging and avoiding predators, making the likelihood of surviving smaller.

Empirical evidence:
- Czesny et al. (2005) demonstrated that swim bladder non-inflation was associated with multiple phenotypic and behavioral outcomes that would be expected to adversely impact survival.
- Yellow perch with non-inflated swim bladders grew more slowly than those with inflated swim bladders, both in the laboratory and in the field.
- Yellow perch with non-inflated swim bladders always captured prey less efficiently than those with inflated swim bladders of the same size class.
- Yellow perch with non-inflated swim bladders suffered from increased predation risk.
- Yellow perch with non-inflated swim bladders experienced significantly increased mortality and lower time to mortality in a foodless environment compared to those with inflated swim bladders, indicating greater energy expenditure.
- Yellow perch with non-inflated swim bladders had significantly greater oxygen consumption than fish of the same size class with inflated swim bladders, again indicating greater energy expenditure.
- The authors hypothesized that failed swim bladder inflation occurs frequently in natural systems, but these individuals rarely survive in a natural environment where food resources are limited.
- Note: yellow perch are a physoclistous species in which initial inflation can only occur during a narrow window of development in which the pneumatic duct is still connected to the gut, allowing the fish to gulp air and inflate its swim bladder. Once the pneumatic duct closes, normal inflation is no longer possible.
- In aquaculture systems, failure to inflate the swim bladder has been shown to reduce growth rates and cause high mortalities in a wide range of species (reviewed by Woolley and Qin, 2010).
- Pond-cultured walleye with non-inflated swim bladders were found to be smaller (weight and length) than fish with inflated swim bladders. There was also association with deformities (e.g., lordosis) that were expected to impair survival (Kindschi and Barrows, 1993).
- Review of failed swim bladder inflation in wild perch and 26 other physoclistous species showed that fish whose swim bladders failed to inflate had higher mortality, reduced growth, and increased incidence of spinal malformations stereotypical of persistent upward swimming (Egloff, 1996).
- Chatain (1994) reported that sea bream (Sparus auratus) and sea bass (Dicentrarchus labrax) with non-inflated swim bladders were 20-30% less in weight than those with inflated swim bladders and more susceptible to stress-induced mortality (e.g., associated with handling, hypoxia, etc.). It was suggested this was due to both increased energetic demands and decreased feeding efficiency.
- Marty et al. 1995 measured increased oxygen consumption in Japanese medaka (Oryzias latipes) with non-inflated swim bladders compared to those whose swim bladders had inflated.
- In zebrafish (Danio rerio) whose smim bladder inflation was prevented by holding in a closed chamber (preventing air gulping to inflate the swim bladder), larval survival was significantly less than that of fish held in open chambers whose swim bladders could inflate. There was also increased incidence of spinal curvature in the closed chamber fish whose swim bladders were prevented from inflating (Goolish and Oukutake, 1999).
- Maternal injection of T3, resulting in increased T3 concentrations in the eggs of striped bass (Morone saxatilis) lead to significant increases in both swim bladder inflation and survival (Brown et al., 1988).
- In striped bass, (Morone saxatilis) failure to inflate the swimbladder was reported to results in dysfunctional buoyancy control, deformities, and poor larval survival and growth (Martin-Robichaud and Peterson, 2008).
- All zebrafish larvae that failed to inflate the posterior chamber after exposure to 2 mg/L iopanoic acid (IOP), died by the age of 9 dpf (Stinckens et al., 2020). Since larvae from the same group that were able to inflate the posterior chamber survived, it is plausible to assume that uninflated posterior chambers limited the ability to swim and find food.
- MeHg and HgCl2 exposure in medaka caused failure to inflate the swim bladder among other malformations, and also caused increased mortality. (Dong et al., 2016)
- Medaka embryos treated either with hypoxia or with a mixture of polyaromatic hydrocarbons showed higher occurrences of swim bladder non-inflation and decreased survival. (Mu et al., 2017)
- Triphenyltin (TPT) exposure in zebrafish embryos induced a high percentage of uninflated swim bladders and all affected larvae died within 9 dph. (Horie et al., 2021)

Uncertainties and inconsistencies:
Some studies showed an absence of increased mortality after impaied posterior chamber inflation but this is probably caused by the fact that observation was limited to short term effects (e.g., Wang et al., 2020). Observations of absence of mortality often performed at 96/120 hpf in zebrafish, which is immediately after posterior chamber inflation.

Quantitative understanding:
Specific quantitative relationships between the lack of swim bladder inflation and the decreased probability of survival are lacking and likely to be both species and condition-specific. For example, in laboratory settings where food resources are plentiful, crowding is minimal, and predation is not an issue, impaired inflation may have relatively little or no impact on survival. In contrast, in a natural setting with limited food resources and abundant predators effects on survival may be quite profound.

Taxonomic applicability:
Taxonomic: The literature provides strong support for the relevance of this KER for physoclistous fish (e.g., yellow perch, Japanese Medaka) whose inflation occurs at a critical time in development when the fish must gulp air to inflate its swim bladder before the pneumatic duct closes. The relevance to physostomes (such as zebrafish and fathead minnows) that maintain an open pneumatic duct into adulthood is less apparent. The latter likely have greater potential to inflate the swim bladder at some point in development, even if early larval inflation is impaired. However, it is plausible that structural damage that prevented inflation of the organ in a phystostome would be expected to cause similar effects.
Life stage: This KER is applicable to early embry-larval development, which is the period where the posterior swim bladder chamber inflates and larvae start to freely feed. To what extent fish can survive with partly inflated swim bladders during later life stages is unknown.
Sex: This KER is probably not sex-dependent since both females and males rely on the posterior swim bladder chamber to regulate buyoancy. Furthermore, zebrafish are undifferentiated gonochorists since both sexes initially develop an immature ovary (Maack and Segner, 2003). Immature ovary development progresses until approximately the onset of the third week. Later, in female fish immature ovaries continue to develop further, while male fish undergo transformation of ovaries into testes. Final transformation into testes varies among male individuals, however finishes usually around 6 weeks post fertilization. Since the posterior chamber inflates around 5 days post fertilization, when sex differentiation has not started yet, sex differences are expected to play a minor role.

References:
Brown, C. L., Doroshov, S. I., Nunez, J. M., Hadley, C., Vaneenennaam, J., Nishioka, R. S. and Bern, H. A. (1988), Maternal triiodothyronine injections cause increases in swimbladder inflation and survival rates in larval striped bass, Morone saxatilis. J. Exp. Zool., 248: 168–176. doi: 10.1002/jez.1402480207
Chatain B (1994) Abnormal swimbladder development and lordosis in sea bass (Dicentrarcus-labrax) ans sea bream (Sparus-auratus). Aquaculture 119 (4): 371-9
Chatain, Beatrice. "Problems related to the lack of functional swimbladder in intensive rearing of the seabass Dicentrarchus labrax and the sea bream Sparus auratus." Advances in Tropical Aquaculture, Workshop at Tahiti, French Polynesia, 20 Feb-4 Mar 1989. 1989.
Dong W, Liu J, Wei LX, Yang JF, Chernick M, Hinton DE. 2016. Developmental toxicity from exposure to various forms of mercury compounds in medaka fish (oryzias latipes) embryos. Peerj. 4.
Egloff, M. 1996. Failure of swim bladder inflation of perch, Perca fluviatilis, L. found in natural populations. Aquat. Sci. 58(1):15-23.
Gary D. Marty , David E. Hinton & Joseph J. Cech Jr. (1995) Notes: Oxygen Consumption by Larval Japanese Medaka with Inflated or Uninflated Swim Bladders, Transactions of the American Fisheries Society, 124:4, 623-627, DOI: 10.1577/1548-8659(1995).
Goolish, E. M. and Okutake, K. (1999), Lack of gas bladder inflation by the larvae of zebrafish in the absence of an air-water interface. Journal of Fish Biology, 55: 1054–1063. doi:10.1111/j.1095-8649.1999.tb00740.x
Greg A. Kindschi & Frederic T. Barrows (1993) Survey of Swim Bladder Inflation in Walleyes Reared in Hatchery Production Ponds, The Progressive Fish-Culturist, 55:4,219-223, DOI: 10.1577/1548-8640(1993)055<0219:SOSBII>2.3.CO;2
Horie Y, Chiba T, Takahashi C, Tatarazako N, Iguchi T. 2021. Influence of triphenyltin on morphologic abnormalities and the thyroid hormone system in early-stage zebrafish (danio rerio). Comparative Biochemistry and Physiology C-Toxicology & Pharmacology. 242.
Kindschi GA, Barrows FT (1993) Survey of swim bladder inflation in walleyes reared in hatchery production ponds. Progressive Fish-Culturist 55 (4): 219-23
Martin-Robichaud, D. J. and Peterson, R. H. (1998), Effects of light intensity, tank colour and photoperiod on swimbladder inflation success in larval striped bass, Morone saxatilis (Walbaum). Aquaculture Research, 29: 539–547. doi: 10.1046/j.1365-2109.1998.00234.
Mu JL, Chernick M, Dong W, Di Giulio RT, Hinton DE. 2017. Early life co-exposures to a real-world pah mixture and hypoxia result in later life and next generation consequences in medaka (oryzias latipes). Aquatic Toxicology. 190:162-173.
Sergiusz J. Czesny, Brian D. S. Graeb & John M. Dettmers (2005): Ecological Consequences of Swim Bladder Noninflation for Larval Yellow Perch, Transactions of the American Fisheries Society, 134:4, 1011-1020. http://dx.doi.org/10.1577/T04-016.1
Stinckens, E., Vergauwen, L., Blackwell, B.R., Anldey, G.T., Villeneuve, D.L., Knapen, D., 2020. Effect of Thyroperoxidase and Deiodinase Inhibition on Anterior Swim Bladder Inflation in the Zebrafish. Environmental Science & Technology 54, 6213-6223.
Wang JX, Shi GH, Yao JZ, Sheng N, Cui RN, Su ZB, Guo Y, Dai JY. 2020. Perfluoropolyether carboxylic acids (novel alternatives to pfoa) impair zebrafish posterior swim bladder development via thyroid hormone disruption. Environment International. 134.
Woolley, L. D. and Qin, J. G. (2010), Swimbladder inflation and its implication to the culture of marine finfish larvae. Reviews in Aquaculture, 2: 181–190. doi: 10.1111/j.1753-5131.2010.01035.x